Pathway figure: De novo biosynthetic pathway of pyrimidine nucleotides in plants
Paper: Purine and Pyrimidine Nucleotide Synthesis and Metabolism. Barbara A. Moffatt, et al. Arabidopsis Book. 2002;1:e0018. PMC3243375, F2

Caption: De novo biosynthetic pathway of pyrimidine nucleotides in plants. Enzymes shown are: (1) Carbamoyl phosphate synthetase, (2) aspartate transcarbamoylase, (3) dihydroorotase, (4) dihydroorotate dehydrogenase, (5)-(6) UMP synthase (orotate phosphoribosyltransferase plus orotidine-5′-phosphate decarboxylase), (7) UMP kinase, (8) nucleoside diphosphate kinase, (9) CTP synthetase.
